# ARC complex 2

Organism: Homo sapiens

## Subunits
Cyclin-C (CCNC, UniProt P24863). Component of the Mediator complex, a coactivator involved in regulated gene transcription of nearly all RNA polymerase II-dependent genes. Mediator functions as a bridge to convey information from gene-specific regulatory proteins to the basal RNA polymerase II transcription machinery. Mediator is recruited to promoters by direct interactions with regulatory proteins and serves as a scaffold for the assembly of a functional preinitiation complex with RNA polymerase II and the general transcription factors. Binds to and activates cyclin-dependent kinase CDK8 that phosphorylates the CTD (C-terminal domain) of the large subunit of RNA polymerase II (RNAp II), which may inhibit the formation of a transcription initiation complex.
Cell division protein kinase 8 (CDK8, UniProt P49336), EC 2.7.11.22; 2.7.11.23. Component of the Mediator complex, a coactivator involved in regulated gene transcription of nearly all RNA polymerase II-dependent genes. Mediator functions as a bridge to convey information from gene-specific regulatory proteins to the basal RNA polymerase II transcription machinery. Mediator is recruited to promoters by direct interactions with regulatory proteins and serves as a scaffold for the assembly of a functional preinitiation complex with RNA polymerase II and the general transcription factors. Phosphorylates the CTD (C-terminal domain) of the large subunit of RNA polymerase II (RNAp II), which may inhibit the formation of a transcription initiation complex. Phosphorylates CCNH leading to down-regulation of the TFIIH complex and transcriptional repression. Recruited through interaction with MAML1 to hyperphosphorylate the intracellular domain of NOTCH, leading to its degradation
Mediator of RNA polymerase II transcription subunit 1 (MED1, UniProt Q15648). Component of the Mediator complex, a coactivator involved in the regulated transcription of nearly all RNA polymerase II-dependent genes. Mediator functions as a bridge to convey information from gene-specific regulatory proteins to the basal RNA polymerase II transcription machinery. Mediator is recruited to promoters by direct interactions with regulatory proteins and serves as a scaffold for the assembly of a functional preinitiation complex with RNA polymerase II and the general transcription factors.
Mediator of RNA polymerase II transcription subunit 12 (MED12, UniProt Q93074). Component of the Mediator complex, a coactivator involved in the regulated transcription of nearly all RNA polymerase II-dependent genes. Mediator functions as a bridge to convey information from gene-specific regulatory proteins to the basal RNA polymerase II transcription machinery. Mediator is recruited to promoters by direct interactions with regulatory proteins and serves as a scaffold for the assembly of a functional preinitiation complex with RNA polymerase II and the general transcription factors. This subunit may specifically regulate transcription of targets of the Wnt signaling pathway and SHH signaling pathway.
Mediator of RNA polymerase II transcription subunit 13 (MED13, UniProt Q9UHV7). Component of the Mediator complex, a coactivator involved in the regulated transcription of nearly all RNA polymerase II-dependent genes. Mediator functions as a bridge to convey information from gene-specific regulatory proteins to the basal RNA polymerase II transcription machinery. Mediator is recruited to promoters by direct interactions with regulatory proteins and serves as a scaffold for the assembly of a functional preinitiation complex with RNA polymerase II and the general transcription factors.
Mediator of RNA polymerase II transcription subunit 14 (MED14, UniProt O60244). Component of the Mediator complex, a coactivator involved in the regulated transcription of nearly all RNA polymerase II-dependent genes. Mediator functions as a bridge to convey information from gene-specific regulatory proteins to the basal RNA polymerase II transcription machinery. Mediator is recruited to promoters by direct interactions with regulatory proteins and serves as a scaffold for the assembly of a functional preinitiation complex with RNA polymerase II and the general transcription factors.
Mediator of RNA polymerase II transcription subunit 15 (MED15, UniProt Q96RN5). Component of the Mediator complex, a coactivator involved in the regulated transcription of nearly all RNA polymerase II-dependent genes. Mediator functions as a bridge to convey information from gene-specific regulatory proteins to the basal RNA polymerase II transcription machinery. Mediator is recruited to promoters by direct interactions with regulatory proteins and serves as a scaffold for the assembly of a functional preinitiation complex with RNA polymerase II and the general transcription factors. Required for cholesterol-dependent gene regulation. Positively regulates the Nodal signaling pathway.
Mediator of RNA polymerase II transcription subunit 17 (MED17, UniProt Q9NVC6). Component of the Mediator complex, a coactivator involved in the regulated transcription of nearly all RNA polymerase II-dependent genes. Mediator functions as a bridge to convey information from gene-specific regulatory proteins to the basal RNA polymerase II transcription machinery. Mediator is recruited to promoters by direct interactions with regulatory proteins and serves as a scaffold for the assembly of a functional preinitiation complex with RNA polymerase II and the general transcription factors.
Mediator of RNA polymerase II transcription subunit 21 (MED21, UniProt Q13503). Component of the Mediator complex, a coactivator involved in the regulated transcription of nearly all RNA polymerase II-dependent genes. Mediator functions as a bridge to convey information from gene-specific regulatory proteins to the basal RNA polymerase II transcription machinery. Mediator is recruited to promoters by direct interactions with regulatory proteins and serves as a scaffold for the assembly of a functional preinitiation complex with RNA polymerase II and the general transcription factors.
Mediator of RNA polymerase II transcription subunit 23 (MED23, UniProt Q9ULK4). Required for transcriptional activation subsequent to the assembly of the preinitiation complex (By similarity). Component of the Mediator complex, a coactivator involved in the regulated transcription of nearly all RNA polymerase II-dependent genes. Mediator functions as a bridge to convey information from gene-specific regulatory proteins to the basal RNA polymerase II transcription machinery. Mediator is recruited to promoters by direct interactions with regulatory proteins and serves as a scaffold for the assembly of a functional preinitiation complex with RNA polymerase II and the general transcription factors. Required for transcriptional activation by adenovirus E1A protein. Required for ELK1-dependent transcriptional activation in response to activated Ras signaling.
Mediator of RNA polymerase II transcription subunit 24 (MED24, UniProt O75448). Component of the Mediator complex, a coactivator involved in the regulated transcription of nearly all RNA polymerase II-dependent genes. Mediator functions as a bridge to convey information from gene-specific regulatory proteins to the basal RNA polymerase II transcription machinery. Mediator is recruited to promoters by direct interactions with regulatory proteins and serves as a scaffold for the assembly of a functional preinitiation complex with RNA polymerase II and the general transcription factors.
Mediator of RNA polymerase II transcription subunit 25 (MED25, UniProt Q71SY5). Component of the Mediator complex, a coactivator involved in the regulated transcription of nearly all RNA polymerase II-dependent genes. Mediator functions as a bridge to convey information from gene-specific regulatory proteins to the basal RNA polymerase II transcription machinery. Mediator is recruited to promoters by direct interactions with regulatory proteins and serves as a scaffold for the assembly of a functional preinitiation complex with RNA polymerase II and the general transcription factors. Required for RARA/RXRA-mediated transcription.
Mediator of RNA polymerase II transcription subunit 26 (MED26, UniProt O95402). Component of the Mediator complex, a coactivator involved in the regulated transcription of nearly all RNA polymerase II-dependent genes. Mediator functions as a bridge to convey information from gene-specific regulatory proteins to the basal RNA polymerase II transcription machinery. Mediator is recruited to promoters by direct interactions with regulatory proteins and serves as a scaffold for the assembly of a functional preinitiation complex with RNA polymerase II and the general transcription factors.
Mediator of RNA polymerase II transcription subunit 6 (MED6, UniProt O75586). Component of the Mediator complex, a coactivator involved in the regulated transcription of nearly all RNA polymerase II-dependent genes. Mediator functions as a bridge to convey information from gene-specific regulatory proteins to the basal RNA polymerase II transcription machinery. Mediator is recruited to promoters by direct interactions with regulatory proteins and serves as a scaffold for the assembly of a functional preinitiation complex with RNA polymerase II and the general transcription factors.
Mediator of RNA polymerase II transcription subunit 7 (MED7, UniProt O43513). Component of the Mediator complex, a coactivator involved in the regulated transcription of nearly all RNA polymerase II-dependent genes. Mediator functions as a bridge to convey information from gene-specific regulatory proteins to the basal RNA polymerase II transcription machinery. Mediator is recruited to promoters by direct interactions with regulatory proteins and serves as a scaffold for the assembly of a functional preinitiation complex with RNA polymerase II and the general transcription factors.